Relations of Homo sapiens LINC02730 in Comparative Toxicogenomics Database, through Pathway Commons

LINC02730 is affected by sodium arsenite [PMID 34032870].